EC 3.4.17.20: Carboxypeptidase U (BRENDA) (part 2 of 4)
Reaction: release of C-terminal Arg and Lys from a polypeptide

Bouma, B.N.; Marx, P.F.; Mosnier, L.O.; Meijers, J.C. Thrombin-activatable fibrinolysis inhibitor (TAFI, plasma procarboxypeptidase B, procarboxypeptidase R, procarboxypeptidase U) (2001), Thromb. Res., 101, 329-354.
Organisms: Canis lupus familiaris, Cavia porcellus, Mus musculus, Oryctolagus cuniculus, Papio sp., Rattus norvegicus, Sus scrofa, Homo sapiens
Protein: polymorphism: A/T147, A/G152, A/G438, C/T530, C/T1053, T/G1102, A/G690, T/C1925 [Homo sapiens]
Natural substrates and products: fibrin + H2O -> Lys + ? [Homo sapiens]
Metals and ions: Zinc (zinc metalloenzyme) [Homo sapiens]
Activators (+): activation of TAFI by thrombin is an inefficient process, thrombomodulin stimulates the activation 1250fold. Activation by plasmin is stimulated by glycosaminoglycan [Homo sapiens]
Inhibitors (-): 1,10-phenanthroline [Homo sapiens]; 2-Bromo-4-methylbutan-1,4-olide [Homo sapiens]; 2-mercaptoethanol [Homo sapiens]; dithiothreitol [Homo sapiens]; EDTA [Homo sapiens]; epsilon-aminocaproic acid [Homo sapiens]; Guanidinoethylmercaptosuccinic acid [Homo sapiens]; p-chloromercuribenzoate [Homo sapiens]; peptide inhibitor from Hirudo medicinalis [Homo sapiens]; potato carboxypeptidase inhibitor [Homo sapiens]
Ki: 0.0000004 mM for potato carboxypeptidase inhibitor [Homo sapiens]; 0.018 mM for Guanidinoethylmercaptosuccinic acid [Homo sapiens]; 0.8 mM for epsilon-aminocaproic acid [Homo sapiens]
Source tissue: blood plasma [Cavia porcellus, Mus musculus, Rattus norvegicus, Sus scrofa, Oryctolagus cuniculus, Canis lupus familiaris, Papio sp.]; blood plasma (TAFI circulates at a concentration of 0.004-0.015 mg/ml) [Homo sapiens]; liver (synthesized in) [Homo sapiens]
Post-translational modification: glycoprotein (the activation peptide contains four potential N-linked glycosylation sites at Asn22, Asn51, Asn63 and Asn96. The 36000 catalytic unit of 309 amino acids is not glycosylated. The glycosylation of the activation peptide may act to stabilize and increase the half-life of circulating TAFI) [Homo sapiens]; proteolytic modification (the proenzyme has a MW of 55000 Da (401 aa), the enzyme has a MW of 35999 Da (309 aa), activated at proteolytis at Arg92) [Homo sapiens]
pH optimum: 7.7 [Homo sapiens]
pI: 5 (the attachment of carbohydrates to the protein constitutes approximately 20% of the total mass) [Homo sapiens]
Thermal stability: 22 °C (half-life: several hours) [Homo sapiens]; 30 °C (half-life: 45 min) [Homo sapiens]; 37 °C (half-life: 10 min) [Homo sapiens]
Stability: epsilon-aminocaproic acid, heparin or guanidinoethyl-mercaptosuccinic acid stabilize [Homo sapiens]
Application: medicine (agents that improve the efficiency of TAFI to downregulate fibrinolysis might become available for the treatment of bleeding disorders such as hemophilias A and B) [Homo sapiens]
Names used: TAFI (zymogen) [Cavia porcellus, Mus musculus, Homo sapiens, Rattus norvegicus, Sus scrofa, Oryctolagus cuniculus, Canis lupus familiaris, Papio sp.]; TAFIa (active enzyme) [Cavia porcellus, Mus musculus, Homo sapiens, Rattus norvegicus, Sus scrofa, Oryctolagus cuniculus, Canis lupus familiaris, Papio sp.]

Valnickova, Z.; Christensen, T.; Skottrup, P.; Th?gersen, I.B.; H?jrup, P.; Enghild, J.J. Post-translational modifications of human thrombin-activatable fibrinolysis inhibitor (TAFI): evidence for a large shift in the isoelectric point and reduced solubility upon activation (2006), Biochemistry, 45, 1525-1535.
Organisms: Homo sapiens
Protein: CPB2 (Q96IY4)
Post-translational modification: glycoprotein (5 N-glycosylation sites at Asn22, Asn51, Asn63, Asn86, and Asn219, detailed carbohydrate analysis, overview, no O-glycosylation); proteolytic modification (Ca2+-dependent activation by thrombin/thrombumodulin or plasmin by cleavage of the activation peptide, in vitro activation by trypsin at 37°C and pH 7.5)
pI: 5 (about, inactive TAFI, isoelectric focusing); 8 (about, active TAFIa, isoelectric focusing)
Stability: the activated enzyme TAFIa is highly unstable and less soluble compared to inactive TAFI, which is not due to posttranslational modifications, but to a loss of 80% of the attached glycans and a shift in pI of TAFIa, overview
Names used: TAFI; thrombin-activatable fibrinolysis inhibitor

Polla, M.O.; Tottie, L.; Norden, C.; Linschoten, M.; Muesil, D.; Trumpp-Kallmeyer, S.; Aukrust, I.R.; Ringom, R.; Holm, K.H.; Neset, S.M.; Sandberg, M.; Thurmond, J.; Yu, P.; Hategan, G.; Anderson, H. Design and synthesis of potent, orally active, inhibitors of carboxypeptidase U (TAFIa) (2004), Bioorg. Med. Chem., 12, 1151-1175.
Organisms: Homo sapiens
Metals and ions: Zn2+ (the enzyme is a metallopeptidase)
Inhibitors (-): 2-(2-amino-pyridin-4-ylmethyl)-3-mercapto-propionic acid (reversible inhibition, IC50: 0.0032 mM); 2-(6-amino-pyridin-3-ylmethyl)-2-mercaptomethyl-butyric acid (reversible inhibition, IC50: 0.25 mM); 2-mercaptomethyl-3-(6-amino-pyridin-3-yl)-2-fluoro-propionic acid (reversible inhibition, IC50: 0.0005 mM); 2-mercaptomethyl-3-(6-amino-pyridin-3-yl)-2-hydroxy-propionic acid (reversible inhibition, IC50: 0.0009 mM); 2-mercaptomethyl-3-piperidin-4-yl-propionic acid (reversible inhibition, IC50: 0.0032 mM); 2-mercaptomethyl-3-pyrrolidin-3-yl-propionic acid (reversible inhibition, IC50: 0.0016 mM); 2-[[(2-carbamimidamidoethyl)sulfanyl]methyl]butanedioic acid (reversible inhibition, IC50: 0.27 mM); 3-(2-amino-thiazol-5-yl)-2-mercaptomethyl-propionic acid (reversible inhibition, IC50: 0.0013 mM); 3-(6-amino-2-methyl-pyridin-3-yl)-2-mercaptomethyl-propionic acid (reversible inhibition, IC50: 0.0063 mM); 3-(6-amino-4-methyl-pyridin-3-yl)-2-mercaptomethyl-propionic acid (reversible inhibition, IC50: 0.0079 mM); 3-(6-amino-5-chloro-pyridin-3-yl)-2-mercaptomethyl-propionic acid (reversible inhibition, IC50: 0.010 mM); 3-(6-amino-5-hydroxymethyl-pyridin-3-yl)-2-mercaptomethyl-propionic acid (reversible inhibition, IC50: 0.013 mM); 3-(6-amino-5-methyl-pyridin-3-yl)-2-(hydroxymethyl)-2-mercaptomethyl-propionic acid (reversible inhibition, IC50: 0.083 mM); 3-(6-amino-5-methyl-pyridin-3-yl)-2-mercaptomethyl-2-methyl-propionic acid (reversible inhibition, IC50: 0.0016 mM; reversible inhibition, IC50: 0.001 mM); 3-(6-amino-pyridin-3-yl)-2-mercaptomethyl-2-methyl-propionic acid (reversible inhibition, IC50: 0.0006 mM); 3-(6-amino-pyridin-3-yl)-2-mercaptomethyl-propionic acid (reversible inhibition, IC50: 0.0002 mM); 3-(cis-4-amino-cyclopent-2-yl)-2-mercaptomethyl-propionic acid (reversible inhibition, IC50: 0.001 mM); 3-[(2-carbamimidamidoethyl)sulfanyl]-2-(sulfanylmethyl)propanoic acid (reversible inhibition, IC50: 0.02 mM); inhibitor synthesis, overview
IC50: 0.0002 mM for 3-(6-amino-pyridin-3-yl)-2-mercaptomethyl-propionic acid (reversible inhibition, IC50: 0.0002 mM); 0.0005 mM for 2-mercaptomethyl-3-(6-amino-pyridin-3-yl)-2-fluoro-propionic acid (reversible inhibition, IC50: 0.0005 mM); 0.0006 mM for 3-(6-amino-pyridin-3-yl)-2-mercaptomethyl-2-methyl-propionic acid (reversible inhibition, IC50: 0.0006 mM); 0.0009 mM for 2-mercaptomethyl-3-(6-amino-pyridin-3-yl)-2-hydroxy-propionic acid (reversible inhibition, IC50: 0.0009 mM); 0.001 mM for 3-(6-amino-5-methyl-pyridin-3-yl)-2-mercaptomethyl-2-methyl-propionic acid (reversible inhibition, IC50: 0.001 mM); 0.001 mM for 3-(cis-4-amino-cyclopent-2-yl)-2-mercaptomethyl-propionic acid (reversible inhibition, IC50: 0.001 mM); 0.0013 mM for 3-(2-amino-thiazol-5-yl)-2-mercaptomethyl-propionic acid (reversible inhibition, IC50: 0.0013 mM); 0.0016 mM for 3-(6-amino-5-methyl-pyridin-3-yl)-2-mercaptomethyl-2-methyl-propionic acid (reversible inhibition, IC50: 0.0016 mM); 0.0016 mM for 2-mercaptomethyl-3-pyrrolidin-3-yl-propionic acid (reversible inhibition, IC50: 0.0016 mM); 0.0032 mM for 2-mercaptomethyl-3-piperidin-4-yl-propionic acid (reversible inhibition, IC50: 0.0032 mM); 0.0032 mM for 2-(2-amino-pyridin-4-ylmethyl)-3-mercapto-propionic acid (reversible inhibition, IC50: 0.0032 mM); 0.0063 mM for 3-(6-amino-2-methyl-pyridin-3-yl)-2-mercaptomethyl-propionic acid (reversible inhibition, IC50: 0.0063 mM); 0.0079 mM for 3-(6-amino-4-methyl-pyridin-3-yl)-2-mercaptomethyl-propionic acid (reversible inhibition, IC50: 0.0079 mM); 0.01 mM for 3-(6-amino-5-chloro-pyridin-3-yl)-2-mercaptomethyl-propionic acid (reversible inhibition, IC50: 0.010 mM); 0.013 mM for 3-(6-amino-5-hydroxymethyl-pyridin-3-yl)-2-mercaptomethyl-propionic acid (reversible inhibition, IC50: 0.013 mM); 0.02 mM for 3-[(2-carbamimidamidoethyl)sulfanyl]-2-(sulfanylmethyl)propanoic acid (reversible inhibition, IC50: 0.02 mM); 0.083 mM for 3-(6-amino-5-methyl-pyridin-3-yl)-2-(hydroxymethyl)-2-mercaptomethyl-propionic acid (reversible inhibition, IC50: 0.083 mM); 0.25 mM for 2-(6-amino-pyridin-3-ylmethyl)-2-mercaptomethyl-butyric acid (reversible inhibition, IC50: 0.25 mM); 0.27 mM for 5-bromo-4-chloro-indolyl beta-D-galactopyranosyl-alpha-2,6-N-acetyl-neuraminic acid (reversible inhibition, IC50: 0.27 mM)
Localisation: extracellular (plasma)
Source tissue: blood plasma
pH optimum: 7.4 (assay at)
Names used: carboxypeptidase U; CPU; plasma carboxypeptidase U; plasma procarboxypeptidase B; procarboxypeptidase R; TAFIa; thrombin activatable fibrinolysis inhibitor

Willemse, J.L.; Hendriks, D.F. Measurement of procarboxypeptidase U (TAFI) in human plasma: a laboratory challenge (2006), Clin. Chem., 52, 30-36.
Organisms: Homo sapiens
Substrates and products: hippuryl-L-arginine + H2O -> hippuric acid + L-arginine; hippuryl-L-lysine + H2O -> hippuric acid + L-lysine
Specific activity: coupled assay methods, overview
Localisation: extracellular
Source tissue: blood plasma
Post-translational modification: proteolytic modification (the inactive zymogen proCPU is Ca2+-dependently activated by thrombin/thrombumodulin or plasmin)
Names used: CPU; procarboxypeptidase U; proCPU; TAFI

Stroemqvist, M.; Hansson, L.; Andersson, J.O.; Johansson, T.; Edlund, M.; Enoksson, M.; Goossens, F.; Scharpe, S.; Hendriks, D. Properties of recombinant human plasma procarboxypeptidase U produced in mammalian and insect cells (2004), Clin. Chim. Acta, 347, 49-59.
Organisms: Homo sapiens
Protein: CPB2 (Q96IY4)
Metals and ions: Zn2+ (the enzyme is a metallopeptidase)
Inhibitors (-): potato carboxypeptidase inhibitor
Localisation: extracellular (plasma)
Source tissue: blood plasma
Post-translational modification: glycoprotein; proteolytic modification (the enzyme is synthesized as zymogen, activation by thrombin and thrombomodulin at pH 8.5)
Variants: immobilization of purified recombinnat Pro-CPU on Sepharose for specific antibody purification
Subunits: x * 35000, processed mature glycosylated enzyme, SDS-PAGE
Molecular weight: 35000 Da (x * 35000, processed mature glycosylated enzyme, SDS-PAGE)
pH optimum: 8.5 (assay at)
Temperature optimum: 37 °C (assay at)
Cloning: expression of pro-CPU in Spodoptera frugiperda Sf21 and Trichoplusia ni H5 insect cells, the recombinant enzymes show different glycosylation patterns, expression rates, overview
Purification: native pro-CPU from human plasma by two steps of ion exchange chromatography, plasminogen affinity chromatography, gel filtration, and anion exchange chromatography, recombinant pro-CPU from Sf21 and H5 insect cells using the same method as for the native enzyme, to homogeneity
Names used: plasma procarboxypeptidase U; proCPU; TAFIa

Marx, P.F. Thrombin-activatable fibrinolysis inhibitor (2004), Curr. Med. Chem., 11, 2335-2348.
Organisms: Homo sapiens, Mus musculus
Reaction and mechanism: release of C-terminal Arg and Lys from a polypeptide (substrate binding involves residues ARg235, Tyr341, and Asn234, while catalysis involves residues Glu363 and ARg217, mechanism of action of TAFI, overview) [Mus musculus]; release of C-terminal Arg and Lys from a polypeptide (substrate binding involves residues ARg235, Tyr341, and Asn234, while catalysis involves residues Glu363 and ARg217, mechanism of action of TAFI, overview, Zn2+ is important in the catalytic mechanism) [Homo sapiens]
Natural substrates and products: Glu-plasminogen + H2O -> Glu + plasmin [Homo sapiens]; Lys-plasminogen + H2O -> Lys + plasmin [Homo sapiens]; the enzyme circulates as inactive zymogen in the blood stream becoming activated upon blood clotting, the enzyme inhibits fibrinolysis by cleaving C-terminal lysine from the surface of partially degraded fibrin, which stimulates the tissue-type plasminogen activator-mediated conversion of plasminogen to plasmin, the enzyme might also be involved in regulation of inflammation and tissue repair, enzyme regulation overview [Mus musculus, Homo sapiens]
Substrates and products: Lys-plasminogen + H2O -> Lys + plasmin (preferred substrate) [Homo sapiens]; the enzyme binds alpha2-macroglobulin and pregnancy zone protein, which does not inhibit the enzyme [Homo sapiens]
Metals and ions: Zn2+ (bound by residues His159, Glu162, and His288) [Mus musculus]; Zn2+ (bound by residues His159, Glu162, and His288, Zn2+ is important in the catalytic mechanism) [Homo sapiens]
Activators (+): activation peptide (the activated TAFIa acts in complex with the activation peptide, enzyme regulation overview) [Mus musculus, Homo sapiens]; dexamethasone induces expression of the enzyme 2fold [Homo sapiens]
Inhibitors (-): 2-mercaptoethanol [Homo sapiens]; 4-chloromercuribenzoate [Homo sapiens]; DTT [Homo sapiens]; epsilon-amino caproic acid [Homo sapiens]; GEMSA (reversible, mechanism, reduces enzyme activity 10fold) [Homo sapiens]; Hirudo medicinalis peptide inhibitor [Homo sapiens]; MERGEPTA [Homo sapiens]; the enzyme is spontaneously inactivated by conformational changes [Homo sapiens, Mus musculus]; o-phenanthroline [Homo sapiens]; potato carboxypeptidase inhibitor (inhibition mechanism) [Homo sapiens]
Ki: 0.000004 mM for potato carboxypeptidase inhibitor [Homo sapiens]; 0.8 mM for epsilon-amino caproic acid [Homo sapiens]
Localisation: extracellular [Mus musculus, Homo sapiens]
Source tissue: blood (the enzyme circulates as inactive zymogen in the blood stream becoming activated upon blood clotting) [Mus musculus, Homo sapiens]; liver [Mus musculus]; no enzyme expression in kidney and testis [Mus musculus]
Post-translational modification: glycoprotein (the enzyme contains 4 potential N-glycosylation sites at Asn22, Asn51, Asn63, and Asn96, carbohydrates account for 20% of total mass of TAFI and are responsable for stabilization) [Homo sapiens]; proteolytic modification (the enzyme is synthesized as zymogen TAFI, activation by the thrombin to the active form TAFIa) [Mus musculus]; proteolytic modification (the enzyme is synthesized as zymogen TAFI, activation by the thrombin/thrombomodulin or by plasmin to the active form TAFIa, cleavage patterns, overview) [Homo sapiens]
Variants: moe (construction of enzyme-deficient mice by gene disruption, which is not lethal and does not cause a pathogenic phenotype, the mice show delayed wound healing, overview) [Mus musculus]; the enzyme shows polymorphisms, e.g. at residue 325, genotypes, correlated diseases, overview [Homo sapiens]
Stability: the enzyme is spontaneously inactivated by conformational changes [Mus musculus, Homo sapiens]
Names used: Procarboxypeptidase B [Mus musculus, Homo sapiens]; procarboxypeptidase R [Mus musculus, Homo sapiens]; procarboxypeptidase U [Mus musculus, Homo sapiens]; TAFI [Mus musculus, Homo sapiens]; thrombin-activatable fibrinolysis inhibitor [Mus musculus, Homo sapiens]

Ceresa, E.; Van de Borne, K.; Peeters, M.; Lijnen, H.R.; Declerck, P.J.; Gils, A. Generation of a stable activated thrombin activable fibrinolysis inhibitor variant (2006), J. Biol. Chem., 281, 15878-15883.
Organisms: Homo sapiens
Protein: wild-type isozymes A147/T325 and A147/I325
Natural substrates and products: the activated enzyme shows anti-fibrinolytic and fibrin clot lysis activity
Substrates and products: hippuryl-L-arginine + H2O -> hippuric acid + L-arginine
Localisation: extracellular
Source tissue: plasma
Post-translational modification: proteolytic modification (activation of TAFI to TAFIa by cleavage through thrombin, activation reaction kinetics with wild-type isozymes and mutant enzymes at 37°C and pH 7.4)
Variants: S305C/T329I (generation of a stable activated thrombin activable fibrinolysis inhibitor variant by site-directed mutagenesis, the mutant's half-life is 11fold increased compared to the wild-type enzyme, the mutant also shows about 3fold higher fibrin clot lysis activityoverview)
pH optimum: 7.4 (assay at)
Temperature optimum: 22-25 °C (assay at)
Thermal stability: the activated enzyme is thermolabile and inactivated through a conformational change; 37 °C (half-life of wild-type TAFIa is 9.4 min, half-life of TAFIa mutant S305C/T329I is 70 min)
Names used: activated thrombin activable fibrinolysis inhibitor; TAFI; TAFIa; thrombin activable fibrinolysis inhibitor

Marx P. , M.P.; Meijers J. C. , M.J. Mechanism of action of carboxypeptidase U: staying above the threshold (2004), J. Thromb. Haemost., 2, 414-415.
Organisms: Homo sapiens
Reaction and mechanism: release of C-terminal Arg and Lys from a polypeptide (reaction mechanism)
Natural substrates and products: the enzyme is involved in the regulation of the coagulation and fibrinolytic systems preventing blood loss at sites of vessel wall damage and maintainthe fluidity of the blood in the body
Source tissue: blood
Post-translational modification: proteolytic modification (ProCPU is activated by thrombin or plasmin, the reaction is highly enhanced by thrombomodulin and glycosaminoglycans)
Variants: T325I (naturally occurring mutant showing a twofold increased stability compared to the wild-type enzyme)
Names used: activated thrombin-activatable fibrinolysis inhibitor; Carboxypeptidase R; carboxypeptidase U; CPU; Plasma carboxypeptidase B

Guimaraes, A.H.; Bertina, R.M.; Rijken, D.C. A new functional assay of thrombin activatable fibrinolysis inhibitor (2005), J. Thromb. Haemost., 3, 1284-1292.
Organisms: Homo sapiens
Protein: genotypes 1040CC and 1040TT
Natural substrates and products: fibrin + H2O -> fibrin + Lys (anti-fibrinolytic activity)
Metals and ions: Ca2+ (required for enzyme activation)
Specific activity: assay development and optimization, overview
Localisation: extracellular
Source tissue: blood; blood plasma
pH optimum: 7.4 (assay at)
Temperature optimum: 37 °C (assay at)
Names used: TAFI; thrombin activatable fibrinolysis inhibitor

Marx, P.F.; Havik, S.R.; Bouma, B.N.; Meijers, J.C. Role of isoleucine residues 182 and 183 in thrombin-activatable fibrinolysis inhibitor (2005), J. Thromb. Haemost., 3, 1293-1300.
Organisms: Homo sapiens
Protein: isozyme T147/T325
Natural substrates and products: the enzyme is involved in blood clot lysis
Substrates and products: hippuryl-L-arginine + H2O -> hippuric acid + L-arginine; the enzyme binds to plasminogen and fibrinogen
Metals and ions: Ca2+ (required for activation of the enzyme)
Specific activity: plasminogen and fibrinogen binding activity of the enzyme
Post-translational modification: proteolytic modification (Ca2+-dependent activation by thrombin/thrombumodulin or plasmin by cleavage of the activation peptide)
Variants: I182R (site-directed mutagenesis, the mutant shows reduced activition by thrombin but similar fibrinogen and plasminogen binding capacitiy compared to the wild-type enzyme); I183E (site-directed mutagenesis, the mutant shows reduced activition by thrombin but similar fibrinogen and plasminogen binding capacitiy compared to the wild-type enzyme)
pH optimum: 7.4 (assay at)
Temperature optimum: 37 °C (assay at)
Names used: Procarboxypeptidase B; procarboxypeptidase R; procarboxypeptidase U; TAFI; thrombin activatable fibrinolysis inhibitor

Willemse, J.L.; Leurs, J.R.; Hendriks, D.F. Fast kinetic assay for the determination of procarboxypeptidase U in human plasma (2005), J. Thromb. Haemost., 3, 2353-2355.
Organisms: Homo sapiens
Substrates and products: hippuryl-L-arginine + H2O -> hippuric acid + L-arginine
Specific activity: develpoment of a fast kinetic assay for plasma enzyme quantification, coupled assay with pyruvate kinase/lactate dehydrogenase in microtiter plates, reaction scheme overview
Source tissue: blood plasma
Post-translational modification: proteolytic modification (the enzyme is synthesized as zymogen, activation by the thrombin/thrombomodulin complex)
pH optimum: 7.4-8 (assay at)
Temperature optimum: 37 °C (assay at)
Names used: CPU; procarboxypeptidase U; TAFI

Matthews, K.W.; Mueller-Ortiz, S.L.; Wetsel, R.A. Carboxypeptidase N: a pleiotropic regulator of inflammation (2004), Mol. Immunol., 40, 785-793.
Organisms: Homo sapiens
Reaction and mechanism: release of C-terminal Arg and Lys from a polypeptide (the enzyme prefers C-terminal arginine over lysine)
Natural substrates and products: the enzyme might be the primary in vivo regulator of complement component C5a-mediated inflammation in the circulation, the enzyme cleaves terminal lysine from the surface of fibrin clots preventing the binding and activation of plasminogen and inhibiting whole blood clot lysis
Substrates and products: complement component C3a octapeptide + H2O -> ? (removal of terminal arginine, low activity); complement component C5a octapeptide + H2O -> ? (removal of terminal arginine)
Metals and ions: Zn2+ (the enzyme is a metallopeptidase)
Localisation: extracellular (plasma)
Source tissue: blood plasma
Post-translational modification: proteolytic modification (the enzyme is synthesized as zymogen, activation by the thrombin/thrombomodulin complex or by plasmin)
Names used: CPR; CPU; TAFI; thrombin activatable fibrinolysis inhibitor

Borgstroem, A.; Regner, S. Active carboxypeptidase B is present in free form in serum from patients with acute pancreatitis (2005), Pancreatology, 5, 530-536.
Organisms: Homo sapiens
Localisation: extracellular
Source tissue: blood serum
Post-translational modification: proteolytic modification (the enzyme is synthesized as procarboxypeptidase B, activation through cleavage results in the active carboxypeptidase B and in the activation peptide of procarboxypeptidase B, enzyme activation is icreased in patients with acute pancreatitis, quantitative analysis of healthy persons' and patients' serum content of activation peptide, overview)
Application: diagnostics (the activation peptide of procarboxypeptidase B, set free during activation of procarboxypeptidase B, is a marker for acute pancreatitis)
Names used: aCAP; active carboxypeptidase B

Bouma, B.N.; Mosnier, L.O. Thrombin activatable fibrinolysis inhibitor (TAFI) at the interface between coagulation and fibrinolysis (2005), Pathophysiol. Haemost. Thromb., 33, 375-381.
Organisms: Homo sapiens, Mus musculus
Natural substrates and products: fibrin + H2O -> fibrin + Lys (cleavage of C-terminal Lys, regulation, overview; product: the cleaved fibrin cannot be bound by plasminogen and the plasminogen activator in contrast to the uncleaved fibrin, fibrinolysis and plasmin regulation cycle involving the enzyme, overview) [Mus musculus, Homo sapiens]; the enzyme, activated by thrombin, protects the fibrin clot against lysis, altered enzyme activity is involved in bleeding and thrombotic disorders, the enzyme is involved in wound healing and inflammation, overview [Mus musculus, Homo sapiens]
Substrates and products: fibrin + H2O -> fibrin + Lys (cleavage of C-terminal Lys) [Mus musculus, Homo sapiens]
Localisation: extracellular [Mus musculus, Homo sapiens]
Source tissue: blood plasma [Mus musculus, Homo sapiens]
Post-translational modification: proteolytic modification (the enzyme is synthesized as zymogen, activation of TAFI by thrombin to TAFIa, inactivation of TAFIa by cleavage through thrombin at Arg302) [Mus musculus, Homo sapiens]
Variants: enzyme disorder phenotype, overview [Homo sapiens]; enzyme-deficient mice phenotype, overview [Mus musculus]
Thermal stability: 22 °C (TAFIa half-life: 10 min) [Mus musculus, Homo sapiens]; 22 °C (TAFIa half-life: several hours) [Mus musculus, Homo sapiens]
Stability: activateds TAFI, TAFI, is unstable and highly sensitive to temperature [Mus musculus, Homo sapiens]
Names used: Carboxypeptidase R [Mus musculus, Homo sapiens]; Plasma carboxypeptidase B [Mus musculus, Homo sapiens]; TAFI [Mus musculus, Homo sapiens]; thrombin activatable fibrinolysis inhibitor [Mus musculus, Homo sapiens]

Bouma, B.N.; Meijers, J.C. New insights into factors affecting clot stability: A role for thrombin activatable fibrinolysis inhibitor (TAFI; plasma procarboxypeptidase B, plasma procarboxypeptidase U, procarboxypeptidase R) (2004), Semin. Hematol., 41 Suppl 1, 13-19.
Organisms: Homo sapiens
Natural substrates and products: the enzyme is involved and important in control of clot stability determined by clot formation and fibrinolysis, overview
Post-translational modification: proteolytic modification (ProCPU is activated by thrombin)
Names used: plasma procarboxypeptidase B; plasma procarboxypeptidase U; procarboxypeptidase R; TAFI; thrombin activatable fibrinolysis inhibitor

Mousa, H.A.; Downey, C.; Alfirevic, Z.; Toh, C.H. Thrombin activatable fibrinolysis inhibitor and its fibrinolytic effect in normal pregnancy (2004), Thromb. Haemost., 92, 1025-1031.
Organisms: Homo sapiens
Natural substrates and products: thrombin activatable fibrinolysis inhibitor and its fibrinolytic effect in normal pregnancy
Specific activity: TAFI activity changes during gestation
Localisation: extracellular (plasma)
Source tissue: plasma (TAFI content changes during gestation, correlation to protein C and plasma thrombomodulin, overview)
Names used: TAFI; thrombin activatable fibrinolysis inhibitor

Frere, C.; Morange, P.E.; Saut, N.; Tregouet, D.A.; Grosley, M.; Beltran, J.; Juhan-Vague, I.; Alessi, M.C. Quantification of thrombin activatable fibrinolysis inhibitor (TAFI) gene polymorphism effects on plasma levels of TAFI measured with assays insensitive to isoform-dependent artefact (2005), Thromb. Haemost., 94, 373-379.
Organisms: Homo sapiens
Protein: two isozymes T325 and I325
Substrates and products: enzyme assay using a specific chromogenic dipeptide substrate
Localisation: extracellular
Source tissue: blood plasma
pH optimum: 7.3-7.6 (assay at)
Temperature optimum: 37 °C (assay at)
Cloning: TAFI gene genotyping, polymorphisms lead to 25% of TAFI level variety, especially due to polymorphisms at 5'-G1102T and 3'-T1583A, isozyme variations at residue 325 being Thr or Ile, overview
Purification: from plasma
Names used: TAFI; thrombin activatable fibrinolysis inhibitor

Leurs, J.; Hendriks, D. Carboxypeptidase U (TAFIa): a metallocarboxypeptidase with a distinct role in haemostasis and a possible risk factor for thrombotic disease (2005), Thromb. Haemost., 94, 471-487.
Organisms: Homo sapiens
Reaction and mechanism: release of C-terminal Arg and Lys from a polypeptide (catalytic mechanism and substrate specificity)
Natural substrates and products: anaphylatoxin C3a + H2O -> ? (inactivation of the inflammatory mediator); anaphylatoxin C5a + H2O -> ? (inactivation of the inflammatory mediator); the enzyme inhibits fibrinolysis and has a distinct role in haemostasis and a possible risk factor for thrombotic disease involving the polymorphism at position 325, overview, the plasminogen activation system plays a role in enzyme regulation; osteopontin + H2O -> ?
Substrates and products: anaphylatoxin C3a + H2O -> ?; anaphylatoxin C5a + H2O -> ?; osteopontin + H2O -> ? (thrombin-cleaved substrate)
Metals and ions: Zn2+ (a metallocarboxypeptidase with a penta-coordinated zinc ion)
Inhibitors (-): 3-(6-aminopyridin-3-yl)-2-(1H-imidazol-4-yl)propanoic acid (IC50: 0.000001 mM); 3-(6-aminopyridin-3-yl)-2-(sulfanylmethyl)propanoic acid; 5-amino-2-[(1-propyl-1H-imidazol-4-yl)methyl]pentanoic acid; EF6265 (i.e. (S)-7-amino-2-[([(R)-2-methyl-1-(3-phenylpropanoylamino)propyl]hydroxyphosphinoyl)methyl]heptanoic acid, IC50: 0.000001 mM); epsilon-aminocaproic acid; GEMSA (i.e. guanidinoethyl-thiopropanoic acid); LCI (leech carboxypeptidase inhibitor); MERGETPA (D,L-2-mercaptomethyl-3-guanidinoethyl-thipropanoic acid); PCI-2KR (i.e. peptide CKPAKNRC); PTCI (potato carboxypeptidase inhibitor)
Ki: 0.000001 mM for 3-(6-aminopyridin-3-yl)-2-(sulfanylmethyl)propanoic acid; 0.000001 mM for LCI; 0.00001 mM for PCI-2KR; 0.0001 mM for 5-amino-2-[(1-propyl-1H-imidazol-4-yl)methyl]pentanoic acid; 0.0001-0.001 mM for MERGETPA; 0.001-0.1 mM for GEMSA; 110 mM for epsilon-aminocaproic acid
IC50: 0.000001 mM for EF6265 (i.e. (S)-7-amino-2-[([(R)-2-methyl-1-(3-phenylpropanoylamino)propyl]hydroxyphosphinoyl)methyl]heptanoic acid, IC50: 0.000001 mM); 0.000001 mM for 3-(6-aminopyridin-3-yl)-2-(1H-imidazol-4-yl)propanoic acid (IC50: 0.000001 mM)
Specific activity: enzyme plasma concentration of healthy male persons, correlation of enzyme plasma concentration to cardiovascular diseases, overview
Localisation: extracellular
Source tissue: blood plasma; blood platelet; epithelium; liver; lung (alveolar epithelium and macrophages, broncheal epithelium); macrophage; analysis of expression and distribution, overview, no expression in brain, kidney, placenta, and skeletal muscle
Post-translational modification: glycoprotein (different glycosylation patterns dependent on the enzyme source); proteolytic modification (activation pathways overview, cleavage of the activation peptide from proCPU, in vitro catalyzed through thrombin, meizothrombin, plasmin, trypsin, or neutrophil elastase, only the thrombin cleaved enzyme is active, in vivo by the thrombin/thrombomodulin complex in a Ca2+-dependent manner, kinetics, overview, the plasminogen activation system, overview)
Variants: A505G (naturally occurring polymorphism); T147A (naturally occurring polymorphism); T325I (naturally occurring polymorphism)
Thermal stability: stable for several days; 37 °C (body temperature, spontaneous decay, half-life 10 min)
Cloning: gene CPB2, gene mapping, genetic organization, DNA and amino acid sequence determination and analysis, regulation of enzyme expression involves the glucocorticoid receptor and the CCAAT/enhancer binding protein sites, polymorphisms at positions 325, 147, and 505
Purification: from plasma by a plasminogen affinity based method
Names used: carboxypeptidase U; CPU; proCPU; TAFIa

Donmez, A.; Aksu, K.; Celik, H.A.; Keser, G.; Cagirgan, S.; Omay, S.B.; Inal, V.; Aydin, H.H.; Tombuloglu, M.; Doganavsargil, E. Thrombin activatable fibrinolysis inhibitor in Behcets disease (2005), Thromb. Res., 115, 287-292.
Organisms: Homo sapiens
Natural substrates and products: thrombin activatable fibrinolysis inhibitor, TAFI, plays a role in the delicate balance between coagulation and fibrinolysis, the stability of the fibrin clot, inflammation, thrombosis, and in Behcets disease, vascular involvement pattern in patients, overview
Localisation: extracellular
Source tissue: blood plasma
Post-translational modification: proteolytic modification (the proenzyme is activated by many factors including thrombin, thrombomodulin, plasmmin, and trypsin)
Names used: plasma procarboxypeptidase B-like proenzyme; TAFI; thrombin activatable fibrinolysis inhibitor

Do, Y.H.; Gifford-Moore, D.S.; Beight, D.W.; Rathnachalam, R.; Klimkowski, V.J.; Warshawsky, A.M.; Lu, D. Inhibition of thrombin activatable fibrinolysis inhibitor by cysteine derivatives (2005), Thromb. Res., 116, 265-271.
Organisms: Homo sapiens
Reaction and mechanism: release of C-terminal Arg and Lys from a polypeptide (catalytically important residues are G207, I243, I247, S254, and I255, catalytic mechanism and substrate binding)
Natural substrates and products: fibrin + H2O -> fibrin + Lys (partially degraded fibrin in fibrin clots, cleavage of C-terminal Lys)
Substrates and products: [3-(2-furylacryloyl)]-L-alanyl-L-arginine + H2O -> [3-(2-furylacryloyl)]-L-alanine + L-arginine; [3-(2-furylacryloyl)]-L-phenylalanyl-L-phenylalanine + H2O -> [3-(2-furylacryloyl)]-L-phenylalanine + L-phenylalanine
Metals and ions: Zn2+
Inhibitors (-): DL-mercaptomethyl-3-guanidinoethylthiopropanoic acid (i.e. Plummer's inhibitor, IC50: 0.029 mM); glycyl-glycyl-L-cysteine; glycyl-L-cysteine; guanidinyl-L-cysteine (IC50: 0.0094 mM in inhibition of plasma fibrin clot lysis)
Ki: inhibition kinetics; 0.00008 mM for guanidinyl-L-cysteine (22°C); 0.0001 mM for DL-mercaptomethyl-3-guanidinoethylthiopropanoic acid (22°C); 0.00014 mM for glycyl-L-cysteine (22°C); 0.00099 mM for glycyl-glycyl-L-cysteine (22°C)
IC50: 0.0094 mM for guanidinyl-L-cysteine (IC50: 0.0094 mM in inhibition of plasma fibrin clot lysis); 0.029 mM for DL-mercaptomethyl-3-guanidinoethylthiopropanoic acid (i.e. Plummer's inhibitor, IC50: 0.029 mM)
Post-translational modification: proteolytic modification (Ca2+-dependent activation by thrombin at room temperature)
Subunits: active site ligand complex model building using D-Cys, guanidinyl-L-cysteine, glycyl-glycyl-L-cysteine, and glycyl-L-cysteine
Temperature optimum: 22 °C (assay at room temperatur)
Names used: TAFI; thrombin activatable fibrinolysis inhibitor